1-deoxy-D-xylulose 5-phosphate biosynthesis in Salmonella paratyphi C (strain RKS4594)

Class: Metabolic intermediate biosynthesis

Sub-pathway: 1-deoxy-D-xylulose 5-phosphate from D-glyceraldehyde 3-phosphate and pyruvate
Step 1 of 1: 1-deoxy-D-xylulose-5-phosphate synthase, gene dxs (SPC_0434), UniProt C0Q7U7, EC 2.2.1.7
  D-glyceraldehyde 3-phosphate + pyruvate + H(+) = 1-deoxy-D-xylulose 5-phosphate + CO2 [RHEA:12605]
  Cofactors: Mg(2+), thiamine diphosphate
  Function: Catalyzes the acyloin condensation reaction between C atoms 2 and 3 of pyruvate and glyceraldehyde 3-phosphate to yield 1-deoxy-D-xylulose-5-phosphate (DXP).
  Evidence for the pathway: by sequence model
